# DDX58-MAVS complex

Organism: Homo sapiens
Source: CORUM
Cell line: HEK293T cells
Purification: anti tag coimmunoprecipitation
Reference: PMID 35075101

Viruses have evolved several strategies to evade the immune system of the host. NSP5, the main protease of SARS-CoV-2, disrupts RIG-I-MAVS complex formation to attenuate the RIG-I-mediated antiviral immunity (PMID:35075101). Influenza A virus NS1 protein also suppresses the formation of RIG-I-MAVS complex by inhibiting RIG-I ubiquitination (PMID:19454348). Sendai virus 3C protein suppresses RIG-I signaling by disruption of the RIG-I-MAVS complex and IRF3 nuclear translocation (PMID:20519382).

Subunits (2):
- MAVS (mitochondrial antiviral signaling protein): Mitochondrial antiviral-signaling protein
- RIGI (RNA sensor RIG-I): Antiviral innate immune response receptor RIG-I

Synonyms: RIG-I-MAVS complex
Functions: pattern recognition receptor signaling pathway; modulation by virus of host process; positive regulation of type I interferon production; RIG-I signaling pathway; response to dsRNA; innate immune response; positive regulation of NF-kappaB transcription factor activity; defense response to virus
